Organisms with evidence: Synechococcus elongatus PCC 7942 = FACHB-805, Escherichia coli str. K-12 substr. MG1655, Homo sapiens, Trypanosoma brucei, Trichomonas vaginalis, Advenella mimigardefordensis DPN7, Mycobacterium tuberculosis H37Rv, Saccharomyces cerevisiae, Arabidopsis thaliana, Helicobacter pylori 26695, Ascaris suum, Methylorubrum extorquens AM1, Medicago sativa, Sus scrofa, Mytilus trossulus, Triticum aestivum, Pseudoalteromonas translucida TAC125, Rattus norvegicus, Panicum miliaceum, Methanocaldococcus jannaschii, Saccharolobus solfataricus
Source: MetaCyc
The source copy stores no step order; order and directions below are inferred from shared metabolites.

Reactions in order:
1. 2-oxoglutarate + coenzyme A + NAD+ => succinyl-CoA + CO2 + NADH (EC 1.2.1.105)
   enzyme: dihydrolipoamide dehydrogenase [Synechococcus elongatus], encoded by pdhD (Q31NZ1)
   enzyme: 2-oxoglutarate dehydrogenase [Escherichia coli], encoded by lpd (b0116) + sucA (b0726); cofactors: thiamine diphosphate, FAD, Mg2+; located in inner membrane (sensu Gram-negative Bacteria), cytosol
   enzyme: 2-ketoglutarate dehydrogenase system [Homo sapiens], encoded by DLD (P09622) + DLST (P36957) + OGDH (Q02218); located in mitochondrial lumen
   enzyme: 2-oxoglutarate dehydrogenase complex [Escherichia coli], encoded by sucB
2. succinyl-CoA + ADP + phosphate <=> succinate + coenzyme A + ATP (EC 6.2.1.5)
   enzyme: succinyl-CoA synthetase [Trypanosoma brucei], encoded by Tb927.3.2230 (Q582T6) + Tb10.6k15.3250 (Q38AM2)
   enzyme: succinyl-CoA ligase [Homo sapiens], encoded by SUCLA2 (Q9P2R7) + SUCLG1 (P53597)
   enzyme: succinate-CoA ligase, gene not recorded
   enzyme: succinyl-CoA synthetase, gene not recorded
   enzyme: succinyl-CoA synthetase [Trichomonas vaginalis], encoded by α-SCS2 (P53400) + β-SCS (Q03184); cofactors: Mg2+
   enzyme: succinyl-CoA synthetase [Escherichia coli], encoded by sucD (b0729) + sucC (b0728); cofactors: Mg2+; activated by ADP; located in cytosol
   enzyme: succinyl-CoA synthetase, gene not recorded; cofactors: Mg2+
   enzyme: succinyl-CoA synthetase (ADP-forming) [Advenella mimigardefordensis DPN7], encoded by sucD (B3TZD9) + sucC (B3TZD8); cofactors: Mn2+
   enzyme: Succinyl-CoA ligase [Mycobacterium tuberculosis], encoded by sucD (Rv0952) + sucC (Rv0951)
3. an electron-transfer quinone [out] + succinate <=> an electron-transfer quinol [out] + fumarate (EC 1.3.5.1)
   enzyme: succinate dehydrogenase (quinone) [Saccharomyces cerevisiae], encoded by SDH4 (YDR178W) + SDH3 (YKL141W) + SDH1 (YKL148C) + SDH2 (YLL041C)
   enzyme: succinate dehydrogenase [Mycobacterium tuberculosis], encoded by sdhA (O53370); located in membrane
   enzyme: succinate dehydrogenase [Arabidopsis thaliana], encoded by SDH1 (At5g66760) + SDH2 (At5g40650) + SDH3-1 (At5g09600) + SDH4 (At2g46505) + SDH5 (At1g47420) + SDH6 (At1g08480) + SDH7-2 (At3g47833) + SDH8 (At2g46390); activated by ATP, an ubiquinol; inhibited by oxaloacetate, thenoyl trifluoro acetone
4. fumarate + H2O <=> (S)-malate (EC 4.2.1.2)
   enzyme: fumarase [Helicobacter pylori], encoded by fumC (HP_1325)
   enzyme: fumarase B [Escherichia coli], encoded by fumB (b4122); inhibited by superoxide
   enzyme: fumarase [Escherichia coli], encoded by fumD (b1675), fumE (b2929); located in cytosol
   enzyme: fumarase, gene not recorded
   enzyme: fumarase [Arabidopsis thaliana], encoded by FUM2 (At5g50950); located in cytosol
   enzyme: fumarase [Ascaris suum], encoded by AY296131 (Q7Z1D9); inhibited by NAD+ (competitive), meso-tartrate (competitive), ATP (competitive)
   enzyme: fumarate hydratase [Homo sapiens], encoded by FH (P07954)
   enzyme: fumarase C [Escherichia coli], encoded by fumC (b1611); inhibited by citrate (competitive), tungstate (competitive); located in cytosol
   enzyme: fumarate hydratase, gene not recorded
   enzyme: fumarase A [Escherichia coli], encoded by fumA (b1612); cofactors: a [4Fe-4S] iron-sulfur cluster; inhibited by superoxide, 2-hydroxy-3-nitropropionate, Ag+, Cd2+, Zn2+, Hg2+
   enzyme: fumarase [Mycobacterium tuberculosis], encoded by fumC (Rv1098c)
5. (S)-malate + NAD+ <=> oxaloacetate + NADH + H+ (EC 1.1.1.37)
   enzyme: malate dehydrogenase [Arabidopsis thaliana], encoded by AT5G09660 (At5g09660), AT1G53240 (At1g53240), AT2G22780 (At2g22780)
   enzyme: malate dehydrogenase (NAD-linked) [Methylobacterium extorquens], encoded by mdh (MexAM1_META1p1537)
   enzyme: malate dehydrogenase (NAD) [Arabidopsis thaliana], encoded by At3G47520 (At3g47520); located in chloroplast
   enzyme: malate dehydrogenase (NAD) [Medicago sativa], encoded by cMDH (O48905); located in cytosol
   enzyme: malate dehydrogenase [Sus scrofa], encoded by MDH1 (P11708)
   enzyme: malate dehydrogenase [Mytilus trossulus], encoded by cmdh (Q3S893)
   enzyme: malate dehydrogenase [Mycobacterium tuberculosis], encoded by mdh (Rv1240)
   enzyme: malate dehydrogenase [Homo sapiens], encoded by MDH1 (P40925)
   enzyme: malate dehydrogenase (NAD), gene not recorded
   enzyme: malate dehydrogenase [Triticum aestivum], encoded by cyMDH (A3KLL4); located in cytosol
   enzyme: malate dehydrogenase [Escherichia coli], encoded by mdh (b3236); located in membrane, cytosol
   enzyme: malate dehydrogenase, gene not recorded
   enzyme: malate dehydrogenase [Homo sapiens], encoded by MDH2 (P40926); located in mitochondrial lumen
6. oxaloacetate + L-glutamate <=> L-aspartate + 2-oxoglutarate (EC 2.6.1.1)
   enzyme: aspartate aminotransferase [Pseudoalteromonas haloplanktis], encoded by aspC (Q3IED5)
   enzyme: aspartate transaminase [Rattus norvegicus], encoded by Got1 (P13221)
   enzyme: aspartate aminotransferase [Sus scrofa], encoded by GOT1 (P00503); cofactors: pyridoxal 5'-phosphate; inhibited by glutarate, maleate, succinate, adipate; located in cytosol
   enzyme: aspartate transaminase [Panicum miliaceum], encoded by AAT3 (Q43305); located in mitochondrion
   enzyme: aspartate aminotransferase [Methanocaldococcus jannaschii], encoded by serC (MJ0959)
   enzyme: aspartate aminotransferase [Saccharomyces cerevisiae], encoded by AAT2 (YLR027C); cofactors: pyridoxal 5'-phosphate
   enzyme: aspartate aminotransferase [Homo sapiens], encoded by GOT1 (P17174); located in cytosol
   enzyme: aspartate aminotransferase [Sulfolobus solfataricus], encoded by aspB-2 (SSO0897); cofactors: pyridoxal 5'-phosphate; inhibited by sodium tetrahydridoborate
   enzyme: aspartate transaminase [Escherichia coli], encoded by aspC (b0928); cofactors: pyridoxal 5'-phosphate; inhibited by (S)-4-amino-4,5-dihydro-2-thiophenecarboxylate, maleate (competitive), 2-methylaspartate (allosteric); located in cytosol
   enzyme: aspartate aminotransferase, gene not recorded

Genes (50): pdhD, lpd, sucA, DLD, DLST, OGDH, sucB, Tb927.3.2230, Tb10.6k15.3250, SUCLA2, SUCLG1, α-SCS2, β-SCS, sucD, sucC, SDH4, SDH3, SDH1, SDH2, sdhA, SDH3-1, SDH5, SDH6, SDH7-2, SDH8, fumC, fumB, fumD, FUM2, AY296131, FH, fumE, fumA, AT5G09660, mdh, At3G47520, cMDH, MDH1, cmdh, AT1G53240, cyMDH, AT2G22780, MDH2, aspC, Got1, GOT1, AAT3, serC, AAT2, aspB-2

This is the pathway TCA cycle VIII (Chlamydia)

Identifier: TCA-1
Pathway class: TCA cycle
Expected taxonomic range: Chlamydia
